An enzyme

[Reaction]
* ATP + erythritol = ADP + D-erythritol 1-phosphate

[Reactions in KEGG]
* ATP + Erythritol <=> ADP + D-Erythritol 1-phosphate (R11536)

[Substrates]
* ATP; erythritol

[Products]
* ADP; D-erythritol 1-phosphate

The enzyme described above: erythritol kinase (D-erythritol 1-phosphate-forming)
EC 2.7.1.215
Class: Transferases > Transferring phosphorus-containing groups > Phosphotransferases with an alcohol group as acceptor
Systematic name: ATP:erythritol 1-phosphotransferase
Also called: eryA (gene name)

[Comment]
* The enzyme, characterized from the pathogenic bacterium Brucella abortus, which causes brucellosis in livestock, participates in erythritol catabolism. cf. EC 2.7.1.27, erythritol kinase (D-erythritol 4-phosphate-forming).

[Orthologs]
* erythritol kinase (D-erythritol 1-phosphate-forming) (eryA, K00862)

[History]
* EC 2.7.1.215 created 2016

[References]
* Sperry JF and Robertson DC. Erythritol catabolism by Brucella abortus. J Bacteriol 121:619-30 (1975) PMID:163226
* Lillo AM et al. Functional expression and characterization of EryA, the erythritol kinase of Brucella abortus, and enzymatic synthesis of L-erythritol-4-phosphate. Bioorg Med Chem Lett 13:737-9 (2003) PMID:12639570
